Pyruvate-dehydrogenase-lipoate (cpd28013) in ModelSEED biochemistry

formula C15H27N2O2R2S2, charge 1; SMILES *CC(=O)C(CCCCNC(=O)CCCC[C@H]1CCSS1)[NH2+]*

Synonyms: a [pyruvate dehydrogenase E2 protein] N6-lipoyl-L-lysine; an [acetoin dehydrogenase E2 protein] N6-lipoyl-L-lysine

MetaCyc Acetoin-Dehydrogenase-E2-Lipoate, Pyruvate-dehydrogenase-lipoate

Formed in:
- NAD + Pyruvate-dehydrogenase-dihydrolipoate <=> NADH + H+ + Pyruvate-dehydrogenase-lipoate (rxn25977, EC 1.8.1.4)
- NAD + BCAA-dehydrogenase-DH-lipoyl <=> NADH + H+ + Pyruvate-dehydrogenase-lipoate (rxn37653, EC 1.8.1.4)
- NAD + Oxo-glutarate-dehydrogenase-DH-lipoyl <=> NADH + H+ + Pyruvate-dehydrogenase-lipoate (rxn37656, EC 1.8.1.4)
- 2 S-Adenosyl-L-methionine + 2 Reduced-2Fe-2S-Ferredoxins + 2 Sulfurated-Sulfur-Acceptors + a-pyruvate-dehydrogenase-E2-protein-Nsup <=> 2 L-Methionine + 2 H+ + 2 5'-Deoxyadenosine + 2 Oxidized-2Fe-2S-Ferredoxins + Pyruvate-dehydrogenase-lipoate + 2 Unsulfurated-Sulfur-Acceptors (rxn42726)
Consumed in:
- 2-Hydroxyethyl-ThPP + Pyruvate-dehydrogenase-lipoate <=> TPP + Pyruvate-dehydrogenase-acetylDHlipoyl (rxn22957, EC 1.2.4.1)
- Pyruvate + H+ + Pyruvate-dehydrogenase-lipoate <=> CO2 + Pyruvate-dehydrogenase-acetylDHlipoyl (rxn25979, EC 1.2.4.1)
- ACTN + Pyruvate-dehydrogenase-lipoate <=> Acetaldehyde + Pyruvate-dehydrogenase-acetylDHlipoyl (rxn58310)